MNXR168044: reaction in the MetaNetX namespace

Reaction: reduced [NADPH--hemoprotein reductase] (MNXM1090405) + dodecanoate (MNXM402) + O2 (MNXM735438) = oxidized [NADPH--hemoprotein reductase] (MNXM1090406) + (11R)-hydroxydodecanoate (MNXM146658) + H2O (WATER)
Not balanced or not checked.
Compounds:
- reduced [NADPH--hemoprotein reductase] (MNXM1090405; rheaG:11964)
- dodecanoate (MNXM402; chebi:18262), C12H23O2, charge -1, SMILES CCCCCCCCCCCC(=O)[O-]
- O2 (MNXM735438; chebi:15379), O2, charge 0, SMILES O=O
- oxidized [NADPH--hemoprotein reductase] (MNXM1090406; rheaG:11965)
- (11R)-hydroxydodecanoate (MNXM146658; chebi:78423), C12H23O3, charge -1, SMILES C[C@@H](O)CCCCCCCCCC(=O)[O-]
- H2O (WATER; mnx:WATER), H2O, charge 0, SMILES [H]O[H]

The same reaction in each source database:
- Rhea 41724: dodecanoate + reduced [NADPH--hemoprotein reductase] + O2 = (11R)-hydroxydodecanoate + oxidized [NADPH--hemoprotein reductase] + H2O + H(+)
